Coenzyme A biosynthesis in Clostridium perfringens (strain 13 / Type A)

Class: Cofactor biosynthesis

Sub-pathway: CoA from (R)-pantothenate
Step 1 of 5: Type III pantothenate kinase, gene coaX (CPE2468), UniProt Q8XHL5, EC 2.7.1.33
  (R)-pantothenate + ATP = (R)-4'-phosphopantothenate + ADP + H(+) [RHEA:16373]
  Cofactors: NH4(+), K(+)
  Location: Cytoplasm
  Function: Catalyzes the phosphorylation of pantothenate (Pan), the first step in CoA biosynthesis.
  Evidence for the pathway: by sequence model
Step 4 of 5: Phosphopantetheine adenylyltransferase, gene coaD (CPE1729), UniProt Q8XJM7, EC 2.7.7.3
  (R)-4'-phosphopantetheine + ATP + H(+) = 3'-dephospho-CoA + diphosphate [RHEA:19801]
  Cofactors: Mg(2+)
  Location: Cytoplasm
  Evidence for the pathway: by sequence model
Step 5 of 5: Dephospho-CoA kinase, gene coaE (CPE1993), UniProt Q8XIX0, EC 2.7.1.24
  3'-dephospho-CoA + ATP = ADP + CoA + H(+) [RHEA:18245]
  Location: Cytoplasm
  Evidence for the pathway: by sequence model
